Proposed branching pathway for the reaction of Co(i) with alkyl halide
Shining light on the mechanism of photochemical alkene formation in vitamin B12. Alivia Mukherjee, et al. Chem Sci. 2026 Jan 23;17(11). PMC12828988, F11
